Cd36
Organism: Mus musculus
Protein name: Platelet glycoprotein 4

Ligands in cell-cell communication lists:
Thbs1 (Thrombospondin-1): listed by Baccin 2020, CellChatDB v2, CellTalkDB, ConnectomeDB2025, LIANA mouse consensus, NicheNet v1, Skelly 2018; THBS signalling; ecm-receptor; KEGG: mmu04512; ecm ligand; curators' verdict: correct; PMID 22553494, 17416590, 23640500, 10487979, 10772961, 1379600, 21536744, 33997182
Comp (Cartilage oligomeric matrix protein): listed by CellChatDB v2, CellTalkDB, ConnectomeDB2025, LIANA mouse consensus, NicheNet v1, OmniPath ligrecextra; THBS signalling; ecm-receptor; KEGG: mmu04512; inferred from the human pair; stimulation; PMID 27318326, 30231922
Col1a1 (Collagen alpha-1(I) chain): listed by Baccin 2020, LIANA mouse consensus, NicheNet v1, OmniPath ligrecextra, Skelly 2018; predicted; ecm ligand; curators' verdict: correct; PMID 2468670
Col1a2 (Collagen alpha-2(I) chain): listed by Baccin 2020, LIANA mouse consensus, OmniPath ligrecextra, Skelly 2018; ecm ligand; curators' verdict: correct; PMID 10772928
Thbs2 (Thrombospondin-2): listed by CellChatDB v2, ConnectomeDB2025, LIANA mouse consensus, OmniPath ligrecextra; THBS signalling; ecm-receptor; KEGG: mmu04512; inferred from the human pair; stimulation; PMID 20714802
Thbs4 (Thrombospondin-4): listed by CellChatDB v2, LIANA mouse consensus, OmniPath ligrecextra; THBS signalling; ecm-receptor; KEGG: mmu04512; stimulation
Apob (Apolipoprotein B-100): listed by CellTalkDB, NicheNet v1; predicted; PMID 12543251
S100a8 (Protein S100-A8): listed by ConnectomeDB2025, LIANA mouse consensus; inferred from the human pair; PMID 11141076
S100a9 (Protein S100-A9): listed by ConnectomeDB2025, LIANA mouse consensus; inferred from the human pair; PMID 11141076
Thbs3 (Thrombospondin-3): listed by CellChatDB v2, OmniPath ligrecextra; THBS signalling; ecm-receptor; KEGG: mmu04512; stimulation; PMID 1379600
Wnt1 (Proto-oncogene Wnt-1): listed by LIANA mouse consensus, NicheNet v1; predicted
Adamts13 (A disintegrin and metalloproteinase with thrombospondin motifs 13): listed by ConnectomeDB2025; inferred from the human pair; PMID 19389207
Apoa1 (Apolipoprotein A-I): listed by NicheNet v1; predicted
App (Amyloid-beta precursor protein): listed by NicheNet v1; predicted
Cholesterol: listed by MEBOCOST; metabolite receptor; transporter; PMID 21763723, 32531545, 16133421, 10383407, 23247049, 15949682, 12145296, 28928671, 29883404, 34584385, 19718657, 29593722, 25174330, 27890613, 32684173, 18311054, 24371122, 21262584, 16959872, 20338238, 25250848, 23099443, 15168018, 16299001, 26828064, 19147991, 10946357, 23880196, 19016618, 23422832, 21474828, 28122883, 30702457, 21272192, 15136056, 18331615, 17464999, 32058595, 18276752, 31988148, 34603769, 17291449, 20170635, 16503643, 10713080, 10625497, 21674150, 26153221, 12488595, 24733016, 29533793, 12547883, 26582580, 31967154, 28634191, 20112301, 19937569, 21181286, 20360851, 33457418, 21217164, 16123174, 24515116, 18402819, 19028791, 27323079, 18305138, 33211179, 21034810, 11718687, 24162852, 18772361, 32308181, 25703059, 22858201, 28555086, 26759003, 28965954, 16517147, 32982800, 15345670, 19436068, 26832365, 21190831, 25855981, 32952497, 19074161
Fgf21 (Fibroblast growth factor 21): listed by NicheNet v1; predicted
Hydrogen sulfide: listed by MEBOCOST; metabolite receptor; transporter; PMID 31262715
Itgb1 (Integrin beta-1): listed by NicheNet v1; predicted
Ly6h (Lymphocyte antigen 6H): listed by ConnectomeDB2025; inferred from the human pair; PMID 36178190
Nrn1 (Neuritin): listed by ConnectomeDB2025; inferred from the human pair; PMID 36178190
Pcsk9 (Proprotein convertase subtilisin/kexin type 9): listed by LIANA mouse consensus
Q80YQ1: listed by OmniPath ligrecextra; stimulation; PMID 1379600, 10487979, 23640500, 10772961
Saa1 (Serum amyloid A-1 protein): listed by LIANA mouse consensus
Saa2 (Serum amyloid A-2 protein): listed by LIANA mouse consensus
Scrg1 (Scrapie-responsive protein 1): listed by ConnectomeDB2025; inferred from the human pair; PMID 36178190
Vitamin D3: listed by MEBOCOST; metabolite receptor; transporter
Vwc2l (von Willebrand factor C domain-containing protein 2-like): listed by ConnectomeDB2025; inferred from the human pair; PMID 36178190